Pathway: 1-deoxy-D-xylulose 5-phosphate biosynthesis
Organism: Prochlorococcus marinus (strain AS9601)

Class: Metabolic intermediate biosynthesis

Sub-pathway: 1-deoxy-D-xylulose 5-phosphate from D-glyceraldehyde 3-phosphate and pyruvate
Step 1 of 1: 1-deoxy-D-xylulose-5-phosphate synthase, gene dxs (A9601_09541), UniProt A2BR27, EC 2.2.1.7
  D-glyceraldehyde 3-phosphate + pyruvate + H(+) = 1-deoxy-D-xylulose 5-phosphate + CO2 [RHEA:12605]
  Cofactors: Mg(2+), thiamine diphosphate
  Evidence for the pathway: by sequence model
